hsa-miR-1245b-5p
Homo sapiens, miRTarBase

Content: experimentally tested microRNA to target interactions; genes are those of the organism named

Weak evidence from HITS-CLIP, PMID 19536157 (4):
MRPS15, RANGAP1, SLC24A2, XPOT

Weak evidence from HITS-CLIP, PMID 23313552 (2):
RPL35 QRFPR

Weak evidence from HITS-CLIP, PMID 23824327 (5):
LYSET, SPANXN1, GSTO2, IP6K1, CYLD

Weak evidence from PAR-CLIP, PMID 20371350 (3):
- ZNF772 (zinc finger protein 772)
- RAD54L2 (RAD54 like 2)
- CDV3 (CDV3 homolog)

Weak evidence from PAR-CLIP, PMID 21572407 (3):
- DNAJA2 (DnaJ heat shock protein family (Hsp40) member A2)
- CSRNP3 (cysteine and serine rich nuclear protein 3)
- MAP3K21 (mitogen-activated protein kinase kinase kinase 21)

Weak evidence from PAR-CLIP, PMID 22100165 (1):
- PLCB3 (phospholipase C beta 3)

Weak evidence from PAR-CLIP, PMID 22291592 (9):
ADAMTS17, ANG, DOCK9, GJB2, NEU3, RAB11FIP4, RBM24, TPT1, ZC3H6

Weak evidence from PAR-CLIP, PMID 23446348 (3):
CAMSAP2, FKBP14, H3C13

Weak evidence from PAR-CLIP, PMID 23592263 (5):
BZW1, CALM3, CLNS1A, MKNK2, ZNF74

Weak evidence from PAR-CLIP, PMID 26701625 (5):
CARM1, EIF4H, LYPLA2, ZC3H7B, YKT6
